A mathematical model


Species
- ADP: initial 0; CHEBI:16761; KEGG C00008
- ATP: initial 10; CHEBI:15422; KEGG C00002
- BPG: initial 0; CHEBI:16001; KEGG C00236
- P3G: initial 4
- pep: initial 5
- pyr: initial 0

Reactions
1. v1: ATP + P3G <=> ADP + BPG
   rate = (-VmPGK * (KeqPGK * BPG * ADP - ATP * P3G)) / (KmPGKATP * KmPGKP3G * (1 + ADP / KmPGKADP + ATP / KmPGKATP) * (1 + BPG / KmPGKBPG + P3G / KmPGKP3G))
   EC 2.7.2.3
2. v2: ADP + pep <=> ATP + pyr
   rate = kPK * ADP * pep
   EC 2.7.1.40

Parameters
KeqPGK = 3200; KmPGKADP = 0.2; KmPGKATP = 0.3; KmPGKBPG = 0.003; KmPGKP3G = 0.53; VmPGK = 4.61; kPK = 50

This is kouril4 (SBML model, repository ICB-DCM/solverstudy).